Organism: Homo sapiens
Source: miRTarBase
Content: experimentally tested microRNA to target interactions; genes are those of the organism named

Weak evidence from HITS-CLIP, PMID 19536157 (9):
BTBD19, FLVCR1, PHF7, NLRP10, IGF2, ABHD12, FAM216A, CRCP, RAB11B

Weak evidence from HITS-CLIP, PMID 22927820 (1):
NT5C2

Weak evidence from HITS-CLIP, PMID 23313552 (7):
CNDP1, ORAI2, LRRC58, ZMAT3, CFAP107, ANGPTL3, NCKAP1

Weak evidence from HITS-CLIP, PMID 23824327 (128):
AIPL1, KIAA1586, ZNF419, TRIM65, SLC30A5, ZNF682, CEP76, SLC10A6, IFT38, KCMF1, VTA1, TCF23, SYNRG, UBXN7, TRIM72, YIPF5, ZNF91, PCYOX1, RND2, MMAB, HEYL, MTMR10, GLYAT, ZNF384, ADM2,
VSTM4, PHLDA3, HCAR1, MCTS1, MCM4, ICA1L, ATCAY, METTL14, KDM5A, SCO1, TMIGD2, TSPAN14, SLC43A2, GATAD1, RAB27A, PARVA, VHL, GGPS1, SMG1, MRPL17, HM13, DNAJC22, SLC25A51, NIPAL1, PEX5L,
ZSCAN2, CABP4, POC1A, AGO3, OGFOD1, MPZ, TMPPE, WDR31, APTX, SH3D19, PGBD4, ZNF566, NUP93, SLC25A33, DSN1, FAM153B, CLK4, TIPE1, PTAFR, ZNF655, BMPR1A, SUGT1, SF3B1, STRN3, SYNPO2L,
CDNF, ZNF652, TPGS1, GSR, MESD, RBM48, SMAGP, RNF222, ANGEL2, KPNA2, ATF7IP, RNF41, AGTPBP1, SSBP2, PROSER2, GPR82, HMGB1, GOSR1, ACSL6, KLF8, AGAP9, TNFRSF13C, TUBD1, SNRPD1, FGFR1,
CDK9, TAF1B, FKBP5, ZNF665, ZNF844, H2AC12, RPL14, MYOZ2, RNF11, SACK1D, LINC00632, LINC00598, DIP2A, SCAMP1, LRP10, TAB1, NWD1, DNAAF10, RSPH3, FLYWCH2, EXOSC10, ZNF320, TTC4, CAVIN4, ZFP82,
TECPR1, TGOLN2, ZKSCAN1

Weak evidence from HITS-CLIP, PMID 24906430 (1):
- CACNA1A (calcium voltage-gated channel subunit alpha1 A)

Weak evidence from HITS-CLIP, PMID 27418678 (4):
CCDC69, KCNJ12, MIEF1, YY1

Weak evidence from PAR-CLIP, PMID 21572407 (2):
- SLC35F5 (solute carrier family 35 member F5)
- ZBTB24 (zinc finger and BTB domain containing 24)

Weak evidence from PAR-CLIP, PMID 22012620 (1):
- ZNF385A (zinc finger protein 385A)

Weak evidence from PAR-CLIP, PMID 22291592 (1):
JMJD1C

Weak evidence from PAR-CLIP, PMID 23446348 (1):
ZNF460

Weak evidence from PAR-CLIP, PMID 23592263 (2):
- ASAH2 (N-acylsphingosine amidohydrolase 2)
- SETD1B (SET domain containing 1B, histone lysine methyltransferase)

Weak evidence from PAR-CLIP, PMID 24398324 (1):
- MAFK (MAF bZIP transcription factor K)

Weak evidence from PAR-CLIP, PMID 26701625 (6):
- CAPN15 (calpain 15)
- FOXK1 (forkhead box K1)
- GPS1 (G protein pathway suppressor 1)
- POLR2E (RNA polymerase II, I and III subunit E)
- RUSF1 (RUS family member 1)
- TOLLIP (toll interacting protein)

Weak evidence from PAR-CLIP, PMID 27292025 (22):
PIAS2, SGO1, SIGLEC9, GMEB1, GPBP1, PPM1K, TCEANC2, GPN2, ZBTB3, ZNF556, KIF3A, METTL2B, ALDOA, GTPBP10, CKS1B, BRMS1L, SEPHS1, KNSTRN, SLC28A2, IFT22, SPIB, TPRG1L

microRNA: hsa-miR-4485-5p
